MNXR206470: reaction in the MetaNetX namespace

Reaction: pitavastatin-M3 (MNXM1583023) [side 1] = pitavastatin-M3 (MNXM1583023) [side 2]
Mass and charge balanced. Transport between compartments.
Compounds:
- pitavastatin-M3 (MNXM1583023; vmhM:ptvstm3), C50H42CaF2N2O8, charge 0, SMILES O=C([O-])CC(O)CC(=O)/C=C/C1=C(C2=CC=C(F)C=C2)C2=CC=CC=C2N=C1C1CC1.O=C([O-])CC(O)CC(=O)/C=C/C1=C(C2=CC=C(F)C=C2)C2=CC=CC=C2N=C1C1CC1.[Ca+2]

The same reaction in each source database:
- VMH PTVSTM3itr: pitavastatin-M3 [cytosol] => pitavastatin-M3 [endoplasmic reticulum]
